Drug Dependence
Organism: Homo sapiens
Source: DisGeNet, disease

Members (115):
ABCC4, ABLIM1, ADARB2, AFF3, AGBL4, AKAP7, ANO4, APPL2, ATP1B1, BCAR3, BPIFA2, C19orf18, C5orf63, CADPS2, CCDC91, CD274, CDCP1, CDH13, CERS6, CFTR, CHCHD3, CHD1L, CHRM2, CHRNA5, CNR1, COLEC12, CSMD1, CSMD3, CSRNP3, CSRP3, CTNNA3, CXCL14, CYP2D6, DDX1, DNAH8, DOCK1, DRD2, DSCAM, EHHADH, EIPR1, ETV6, FAAH, FAM184A, FAM184B, FARP1, FHIT, FHOD3, FKBP15, FRMD4A, GBA3
GRIA4, GRIK2, GRM5, GRM7, HSPA12A, HYCC1, INSR, KLF12, LDLRAD3, LIMCH1, LRMDA, MACROD2, MKNK1, MPC1, MPP7, MSRA, MYO5C, MYO6, NME7, NPY, NRCAM, NRXN3, OPRD1, OPRM1, OR51E1, PACS1, PARVA, PATJ, PBX1, PCDH15, PDE1C, PIWIL1, PLA2R1, PMAIP1, POLR1D, PRKCE, PRKCH, PRPF4, QSOX1, RAD51B, RHBDD3, RTL6, SAMD4A, SEMA6D, SLC10A2, SLC22A3, SLC2A13, SLC45A2, SLC6A4, SLK
SPMIP5, SYNE1, TENM2, THSD4, TIAM2, TMPRSS7, TTC21B, WDR11, XKR4, XPO6, XYLT1, ZNF366, ZNF385D, ZNF606, ZNF804A